EC 3.2.1.B40: Pyrococcus horikoshii beta-glycosidase (BRENDA)
KEGG pathways: Starch and sucrose metabolism
MetaCyc pathways: cellulose degradation II (fungi); cyclobis-(1rarr6)-alpha-nigerosyl degradation
BRENDA pathways: cellulose degradation

Perugino, G.; Falcicchio, P.; Michela Corsaro, M.; Matsui, I.; Parrilli, M.; Rossi, M.; Moracci, M. Preparation of a glycosynthase from the beta-glycosidase of the Archaeon Pyrococcus horikoshii (2006), Biocatal. Biotransform., 24, 23-29 .
Organisms: Pyrococcus horikoshii, Pyrococcus horikoshii OT-3
Protein: PH0366 (O58104) [Pyrococcus horikoshii, Pyrococcus horikoshii OT-3]
Substrates and products: 2-nitrophenyl beta-D-glucopyranoside + H2O -> 2-nitrophenol + beta-D-glucopyranose [Pyrococcus horikoshii, Pyrococcus horikoshii OT-3]; 2-nitrophenyl beta-D-glucopyranoside + H2O -> 2-nitrophenol + beta-D-glucopyranose (wide substrate specificity belonging to family 1 of glycoside hydrolases classification. The mutant enzyme E324G does not have any activity with the substrate 2-nitrophenyl-beta-D-glucopyranose. However, in the presence of 3 M sodium formate the mutant is reactivated) [Pyrococcus horikoshii, Pyrococcus horikoshii OT-3]; in the presence of sodium formate buffer pH 4.0 at 75°C the E324G mutant acts as a hyperthermophilic glycosynthase. Though the yield of the reaction does not exceed 10%, it is demonstrated that this could be a general strategy for the preparation of hyperthermophilic glycosynthase [Pyrococcus horikoshii, Pyrococcus horikoshii OT-3]
Activators (+): formate (the mutant enzyme does not have any activity with the substrate 2-nitrophenyl-beta-D-glucopyranose. However, in the presence of 3 M sodium formate the mutant is reactivated, 10fold increment between 0.1 M and 3 M sodium formate) [Pyrococcus horikoshii]
KM: 15.11 mM for 2-nitrophenyl beta-D-glucopyranoside (pH 6.5, 50 mM sodium phosphate buffer + 3 M sodium formate, 75°C) [Pyrococcus horikoshii]; 30.55 mM for 2-nitrophenyl beta-D-glucopyranoside (pH 4.0, 50 mM sodium phosphate buffer, 75°C) [Pyrococcus horikoshii]; 39.47 mM for 2-nitrophenyl beta-D-glucopyranoside (pH 4.0, 200 mM sodium phosphate buffer, 75°C) [Pyrococcus horikoshii]
kcat: 0.092 s-1 for 2-nitrophenyl beta-D-glucopyranoside (pH 6.5, 50 mM sodium phosphate buffer + 3 M sodium formate, 75°C) [Pyrococcus horikoshii]; 0.592 s-1 for 2-nitrophenyl beta-D-glucopyranoside (pH 4.0, 50 mM sodium phosphate buffer, 75°C) [Pyrococcus horikoshii]; 1.302 s-1 for 2-nitrophenyl beta-D-glucopyranoside (pH 4.0, 200 mM sodium phosphate buffer, 75°C) [Pyrococcus horikoshii]
kcat/KM: 0.006 mM-1 s-1 for 2-nitrophenyl beta-D-glucopyranoside (pH 6.5, 50 mM sodium phosphate buffer + 3 M sodium formate, 75°C) [Pyrococcus horikoshii]; 0.019 mM-1 s-1 for 2-nitrophenyl beta-D-glucopyranoside (pH 4.0, 50 mM sodium phosphate buffer, 75°C) [Pyrococcus horikoshii]; 0.033 mM-1 s-1 for 2-nitrophenyl beta-D-glucopyranoside (pH 4.0, 200 mM sodium phosphate buffer, 75°C) [Pyrococcus horikoshii]
Localisation: membrane (bound to) [Pyrococcus horikoshii]; membrane (membrane bound) [Pyrococcus horikoshii]
Variants: E324G (mutant enzyme does not have any activity with the substrate 2-nitrophenyl-beta-D-glucopyranose. However, in the presence of 3 M sodium formate the mutant is reactivated. acts as a hyperthermophilic glycosynthase. kcat/KM of the mutant enzyme is more than 5-fold higher at pH 4.0 than that at pH 6.5. The hydrolytic activity of the mutant at 90°C at pH 6.5 in 3 M sodium formate is about 600fold lower than that of the wild type assayed on 4-nitrophenyl-glucose at 90°C in 50 mM sodium phosphate buffer pH 6.0, 0.1% Triton X-100, and 0.3 M NaCl) [Pyrococcus horikoshii]; E324G (mutation completely eliminates the activity of the enzyme. Activity can be reactivated in sodium formate at pH 4.0. The enzyme acts as a glycosynthase. The peculiar specificity of the mutant enzyme E324G for alkyl-glycosides makes the glycosynthase a promising tool for biocatalysis) [Pyrococcus horikoshii]
Subunits: monomer [Pyrococcus horikoshii]
pH optimum: 4 (assay at) [Pyrococcus horikoshii]; 4 (assay at, optimally active under acidic conditions) [Pyrococcus horikoshii]
Temperature optimum: 75 °C (assay at) [Pyrococcus horikoshii]
Cloning: mutant enzyme E324G is expressed in Escherichia coli BL21(DE3) RIL [Pyrococcus horikoshii]; the mutant enzyme E324G is prepared as a fusion with an amino-terminal His-tag and expressed in Escherichia coli BL21(DE3) RIL strain [Pyrococcus horikoshii]
Purification: mutant enzyme E324G [Pyrococcus horikoshii]
Application: synthesis (in the presence of sodium formate buffer pH 4.0 at 75°C the E324G mutant acts as a hyperthermophilic glycosynthase. Though the yield of the reaction does not exceed 10%, it is demonstrated that this could be a general strategy for the preparation of hyperthermophilic glycosynthase. The peculiar specificity of the enzyme for alkyl-glycosides makes the resulting glycosynthase a promising tool for biocatalysis) [Pyrococcus horikoshii]

Matsui, I.; Sakai, Y.; Matsui, E.; Kikuchi, H.; Kawarabayasi, Y.; Honda, K. Novel substrate specificity of a membrane-bound beta-glycosidase from the hyperthermophilic archaeon Pyrococcus horikoshii (2000), FEBS Lett., 467, 195-200 .
Organisms: Pyrococcus horikoshii, Pyrococcus horikoshii OT-3
Protein: PH0366 (O58104) [Pyrococcus horikoshii, Pyrococcus horikoshii OT-3]
Substrates and products: 4-nitrophenyl beta-D-galactopyranoside + H2O -> 4-nitrophenol + D-galactose (kcat/Km values of His-tagged enzyme decreasing in the order: beta-D-glucopyranoside, beta-D-galactopyranoside, beta-D-xylopyranoside, beta-D-mannopyranoside) [Pyrococcus horikoshii, Pyrococcus horikoshii OT-3]; 4-nitrophenyl beta-D-glucopyranoside + H2O -> 4-nitrophenol + D-glucose (kcat/Km-values of His-tagged enzyme decreasing in the order: beta-D-glucopyranoside, beta-D-galactopyranoside, beta-D-xylopyranoside, beta-D-mannopyranoside) [Pyrococcus horikoshii, Pyrococcus horikoshii OT-3]; 4-nitrophenyl beta-D-mannopyranoside + H2O -> 4-nitrophenol + D-mannose (kcat/Km values of His-tagged enzyme decreasing in the order: beta-D-glucopyranoside, beta-D-galactopyranoside, beta-D-xylopyranoside, beta-D-mannopyranoside) [Pyrococcus horikoshii]; 4-nitrophenyl beta-D-xylopyranoside + H2O -> 4-nitrophenol + D-xylose (kcat/Km values of His-tagged enzyme decreasing in the order: beta-D-glucopyranoside, beta-D-galactopyranoside, beta-D-xylopyranoside, beta-D-mannopyranoside) [Pyrococcus horikoshii, Pyrococcus horikoshii OT-3]; beta-D-Glc-(1->3)-beta-D-Glc + H2O -> beta-D-glucose (i.e. laminaribiose, beta-linked glucose dimers are poorly hydrolyzed. The order of preference of His-tagged enzyme is beta-(1->3), beta-(1->4), beta-(1->6)) [Pyrococcus horikoshii]; beta-D-Glc-(1->4)-beta-D-Glc + H2O -> beta-D-glucose (i.e. cellobiose, beta-linked glucose dimers are poorly hydrolyzed. The order of preference of His-tagged enzyme is beta-(1->3), beta-(1->4), beta-(1->6)) [Pyrococcus horikoshii]; beta-D-Glc-(1->6)-beta-D-Glc + H2O -> beta-D-glucose (beta-linked glucose dimers are poorly hydrolyzed. The order of preference of His-tagged enzyme is beta-(1->3), beta-(1->4), beta-(1->6)) [Pyrococcus horikoshii]; methyl beta-D-glucopyranoside + H2O -> methanol + beta-D-glucose [Pyrococcus horikoshii, Pyrococcus horikoshii OT-3]; the His-tagged enzyme has approximately 50% of the activity of the enzyme without a tag due to interference by the His-tag located at the N-terminus [Pyrococcus horikoshii, Pyrococcus horikoshii OT-3]; n-amyl beta-D-glucopyranoside + H2O -> 1-pentanol + beta-D-glucose [Pyrococcus horikoshii]; n-decyl beta-D-glucopyranoside + H2O -> 1-decanol + beta-D-glucose (the best substrates for the His-tagged enzyme are beta-D-glucosides with long alkyl chains) [Pyrococcus horikoshii]; n-dodecyl beta-D-glucopyranoside + H2O -> 1-dodecanol + beta-D-glucose (the best substrates for the His-tagged enzyme are beta-D-glucosides with long alkyl chains) [Pyrococcus horikoshii]; n-hexyl beta-D-glucopyranoside + H2O -> 1-hexanol + beta-D-glucose [Pyrococcus horikoshii]; n-nonyl beta-D-glucopyranoside + H2O -> 1-nonanol + beta-D-glucose [Pyrococcus horikoshii]; n-octyl beta-D-glucopyranoside + H2O -> 1-octanol + beta-D-glucose [Pyrococcus horikoshii]; n-undecyl beta-D-glucopyranoside + H2O -> 1-undecanol + beta-D-glucose (the best substrates for the His-tagged enzyme are beta-D-glucosides with long alkyl chains) [Pyrococcus horikoshii]; salicin + H2O -> beta-D-glucose + 2-(hydroxymethyl)phenol [Pyrococcus horikoshii]
KM: 0.03 mM for n-dodecyl beta-D-glucopyranoside (pH 6.0, 90°C) [Pyrococcus horikoshii]; 0.05 mM for n-undecyl beta-D-glucopyranoside (pH 6.0, 90°C) [Pyrococcus horikoshii]; 0.08 mM for n-decyl beta-D-glucopyranoside (pH 6.0, 90°C) [Pyrococcus horikoshii]; 0.08 mM for n-nonyl beta-D-glucopyranoside (pH 6.0, 90°C) [Pyrococcus horikoshii]; 0.1 mM for 4-nitrophenyl beta-D-xylopyranoside (pH 6.0, 90°C) [Pyrococcus horikoshii]; 0.14 mM for 4-nitrophenyl beta-D-mannopyranoside (pH 6.0, 90°C) [Pyrococcus horikoshii]; 0.2 mM for n-octyl beta-D-glucopyranoside (pH 6.0, 90°C) [Pyrococcus horikoshii]; 0.35 mM for 4-nitrophenyl beta-D-glucopyranoside (pH 6.0, 90°C) [Pyrococcus horikoshii]; 0.54 mM for n-hexyl beta-D-glucopyranoside (pH 6.0, 90°C) [Pyrococcus horikoshii]; 1.3 mM for 4-nitrophenyl beta-D-galactopyranoside (pH 6.0, 90°C) [Pyrococcus horikoshii]; 1.96 mM for Salicin (pH 6.0, 90°C) [Pyrococcus horikoshii]; 2.02 mM for n-amyl beta-D-glucopyranoside (pH 6.0, 90°C) [Pyrococcus horikoshii]; 40.74 mM for methyl beta-D-glucopyranoside (pH 6.0, 90°C) [Pyrococcus horikoshii]; 138.23 mM for beta-D-Glc-(1->3)-beta-D-Glc (pH 6.0, 90°C) [Pyrococcus horikoshii]; 1698.18 mM for beta-D-Glc-(1->4)-beta-D-Glc (pH 6.0, 90°C) [Pyrococcus horikoshii]
kcat: 2 s-1 for 4-nitrophenyl beta-D-mannopyranoside (pH 6.0, 90°C) [Pyrococcus horikoshii]; 3-6 s-1 for n-dodecyl beta-D-glucopyranoside (pH 6.0, 90°C) [Pyrococcus horikoshii]; 3 s-1 for 4-nitrophenyl beta-D-xylopyranoside (pH 6.0, 90°C) [Pyrococcus horikoshii]; 31 s-1 for n-amyl beta-D-glucopyranoside (pH 6.0, 90°C) [Pyrococcus horikoshii]; 33 s-1 for n-hexyl beta-D-glucopyranoside (pH 6.0, 90°C) [Pyrococcus horikoshii]; 34 s-1 for n-octyl beta-D-glucopyranoside (pH 6.0, 90°C) [Pyrococcus horikoshii]; 35 s-1 for methyl beta-D-glucopyranoside (pH 6.0, 90°C) [Pyrococcus horikoshii]; 37 s-1 for n-decyl beta-D-glucopyranoside (pH 6.0, 90°C) [Pyrococcus horikoshii]; 39 s-1 for n-nonyl beta-D-glucopyranoside (pH 6.0, 90°C) [Pyrococcus horikoshii]; 43 s-1 for n-undecyl beta-D-glucopyranoside (pH 6.0, 90°C) [Pyrococcus horikoshii]; 44 s-1 for Salicin (pH 6.0, 90°C) [Pyrococcus horikoshii]; 79 s-1 for 4-nitrophenyl beta-D-glucopyranoside (pH 6.0, 90°C) [Pyrococcus horikoshii]; 123 s-1 for 4-nitrophenyl beta-D-galactopyranoside (pH 6.0, 90°C) [Pyrococcus horikoshii]; 184 s-1 for beta-D-Glc-(1->3)-beta-D-Glc (pH 6.0, 90°C) [Pyrococcus horikoshii]; 194 s-1 for beta-D-Glc-(1->4)-beta-D-Glc (pH 6.0, 90°C) [Pyrococcus horikoshii]
kcat/KM: 0.11 mM-1 s-1 for beta-D-Glc-(1->4)-beta-D-Glc (pH 6.0, 90°C) [Pyrococcus horikoshii]; 0.85 mM-1 s-1 for methyl beta-D-glucopyranoside (pH 6.0, 90°C) [Pyrococcus horikoshii]; 1.33 mM-1 s-1 for beta-D-Glc-(1->3)-beta-D-Glc (pH 6.0, 90°C) [Pyrococcus horikoshii]; 14.6 mM-1 s-1 for 4-nitrophenyl beta-D-mannopyranoside (pH 6.0, 90°C) [Pyrococcus horikoshii]; 15.11 mM-1 s-1 for n-amyl beta-D-glucopyranoside (pH 6.0, 90°C) [Pyrococcus horikoshii]; 22.2 mM-1 s-1 for Salicin (pH 6.0, 90°C) [Pyrococcus horikoshii]; 31.83 mM-1 s-1 for 4-nitrophenyl beta-D-xylopyranoside (pH 6.0, 90°C) [Pyrococcus horikoshii]; 60.28 mM-1 s-1 for n-hexyl beta-D-glucopyranoside (pH 6.0, 90°C) [Pyrococcus horikoshii]; 94.34 mM-1 s-1 for 4-nitrophenyl beta-D-galactopyranoside (pH 6.0, 90°C) [Pyrococcus horikoshii]; 170.7 mM-1 s-1 for n-octyl beta-D-glucopyranoside (pH 6.0, 90°C) [Pyrococcus horikoshii]; 225.67 mM-1 s-1 for 4-nitrophenyl beta-D-glucopyranoside (pH 6.0, 90°C) [Pyrococcus horikoshii]; 469.62 mM-1 s-1 for n-decyl beta-D-glucopyranoside (pH 6.0, 90°C) [Pyrococcus horikoshii]; 471.57 mM-1 s-1 for n-nonyl beta-D-glucopyranoside (pH 6.0, 90°C) [Pyrococcus horikoshii]; 944.37 mM-1 s-1 for n-undecyl beta-D-glucopyranoside (pH 6.0, 90°C) [Pyrococcus horikoshii]; 1152.9 mM-1 s-1 for n-dodecyl beta-D-glucopyranoside (pH 6.0, 90°C) [Pyrococcus horikoshii]
Localisation: membrane [Pyrococcus horikoshii]
pH optimum: 6 [Pyrococcus horikoshii]
Temperature optimum: 100 °C [Pyrococcus horikoshii]
Thermal stability: 90 °C (pH 6.0, half-life: 15 h) [Pyrococcus horikoshii]
Cloning: expression in Escherichia coli [Pyrococcus horikoshii]
Renaturation: denaturation with 8 M urea and the renaturation by direct dilution with buffer [Pyrococcus horikoshii]
Names used: BGPh [Pyrococcus horikoshii]; PH0366 [Pyrococcus horikoshii]

Akiba, T.; Nishio, M.; Matsui, I.; Harata, K. X-ray structure of a membrane-bound beta-glycosidase from the hyperthermophilic archaeon Pyrococcus horikoshii (2004), Proteins, 57, 422-431 .
Organisms: Pyrococcus horikoshii, Pyrococcus horikoshii OT-3
Protein: PH0366 (O58104) [Pyrococcus horikoshii, Pyrococcus horikoshii OT-3]
Substrates and products: preferred substrate are alkyl beta-glycosides [Pyrococcus horikoshii, Pyrococcus horikoshii OT-3]
Localisation: membrane [Pyrococcus horikoshii]; membrane (bound to) [Pyrococcus horikoshii]
Crystal structure: the enzyme is crystallized in the presence of a neutral surfactant, and the crystal structure is solved by the molecular replacement method and refined at 2.5 A. X-ray crystallography and docking simulation. The main-chain fold of the enzyme belongs to the (beta,alpha)8 barrel structure common to the family 1 glycosyl hydrolases. The active site is located at the center of the C-termini of the barrel beta-strands. The deep pocket of the active site accepts one sugar unit, and a hydrophobic channel extending radially from there binds the nonsugar moiety of the substrate. The docking simulation for oligosaccharides and alkylglucosides indicates that alkylglucosides with a long aliphatic chain are easily accommodated in the hydrophobic channel. This sparingly soluble enzyme has a cluster of hydrophobic residues on its surface, situated at the distal end of the active site channel and surrounded by a large patch of positively charged residues. It is proposed that this hydrophobic region can be inserted into the membrane while the surrounding positively charged residues make favorable contacts with phosphate groups on the inner surface of the membrane. The enzyme could thus adhere to the membrane in the proximity of its glycolipid substrate [Pyrococcus horikoshii]; the unusual structural features that confer the extreme thermostability and substrate preferences of this enzyme for long chain alkyl-beta-glycosides are investigated by X-ray crystallography and docking simulation. The enzyme is crystallized in the presence of a neutral surfactant, and the crystal structure is solved by the molecular replacement method and refined at 2.5 A. The main-chain fold of the enzyme belongs to the (betaalpha)8 barrel structure common to the Family 1 glycosyl hydrolases. The active site is located at the center of the C-termini of the barrel beta-strands. The deep pocket of the active site accepts one sugar unit, and a hydrophobic channel extending radially from there binds the nonsugar moiety of the substrate. The docking simulation for oligosaccharides and alkylglucosides indicated that alkylglucosides with a long aliphatic chain are easily accommodated in the hydrophobic channel [Pyrococcus horikoshii]